Regulon: SAG1910 regulon
Species: Streptococcus suis 05ZYH33
Database: RegPrecise 3
Biological process: unknown
Regulator family: MarR
Regulator locus tag: SSU05_0608
Regulog: SAG1910 - Streptococcaceae
Regulator type: Transcription factor
Regulation mode: repressor
Size: 2 genes in 2 operons
Method: comparative genomics reconstruction; positions are relative to the first gene's start codon

Regulated operons:
Operon SAG0731
  Site: TATCACTAATTAGCGATA at -66 (score 5.8)
  SAG0731 (SSU05_0518): Predicted oxidoreductase
Operon ytjD
  Sites: TGACACTACTTAGTAATA at -83 (score 5.3); AACTACTATGTAGTAACA at -38 (score 5.2)
  ytjD (SSU05_1952): Nitroreductase family protein
